MRPL20 (SGD:S000001793)
GO-CAM causal activity model. Organism: Saccharomyces cerevisiae S288C.

Annotated activities:
- MRPL20 acts in mitochondrial translation [curator inference: PMID 12392552]
- MRPL20 has structural constituent of ribosome [direct assay: PMID 12392552]
Other statements:
- MRPL20 (located in mitochondrion) [high throughput direct assay: PMID 24769239]
- MRPL20 (part of mitochondrial large ribosomal subunit) [direct assay: PMID 12392552]